Curated chemical-gene interactions, Comparative Toxicogenomics Database
Organism: organism not stated

The compound results in decreased activity of protein:
- CHEK2 (PMID 21186793)

Compound: VRX0466617 (MeSH C520468)
